ASS1P7 (Homo sapiens): relations recorded in Comparative Toxicogenomics Database

ASS1P7 is affected by N-methyl-4-phenylpyridinium [PMID 24810058].